(-)-Kaur-16-en-7beta-ol-19-oic acid (cpd08673) in ModelSEED biochemistry

formula C20H29O3, charge -1, mass 317.0; SMILES C=C1C[C@]23C[C@H]1CC[C@H]2[C@]1(C)CCC[C@@](C)(C(=O)[O-])[C@H]1C[C@@H]3O; InChIKey KMLXVEXJZSTMBV-YDIYEOSVSA-M

Synonyms: 7-hydroxy-kaurenoic acid; ent-7-alpha-hydroxykaurenoate; ent-7-alpha-hydroxykaurenoic acid; ent-7alpha-Hydroxykaur-16-en-19-oate; ent-7alpha-Hydroxykaur-16-en-19-oic acid; ent-7alpha-hydroxykaur-16-en-19-oate

KEGG C11875; MetaCyc CPD1F-136; ChEBI 57298

Formed in:
- NADPH + O2 + H+ + Kaurenic acid => H2O + NADP + (-)-Kaur-16-en-7beta-ol-19-oic acid (rxn04168, EC 1.14.13.79)
- NADPH + O2 + Kaurenic acid <=> NADP + (-)-Kaur-16-en-7beta-ol-19-oic acid (rxn30559, EC 1.14.13.79-)
- O2 + Kaurenic acid + Reduced flavin <=> H2O + H+ + (-)-Kaur-16-en-7beta-ol-19-oic acid + Flavin (rxn45411)
- O2 + Kaurenic acid + reduced [NADPH--hemoprotein reductase] <=> H2O + H+ + (-)-Kaur-16-en-7beta-ol-19-oic acid + oxidized [NADPH--hemoprotein reductase] (rxn49268)
- O2 + 2 H+ + Kaurenic acid + 2 reduced [2Fe-2S]-[ferredoxin] <=> H2O + (-)-Kaur-16-en-7beta-ol-19-oic acid + 2 oxidized [2Fe-2S]-[ferredoxin] (rxn55077)
Consumed in:
- NADPH + O2 + H+ + (-)-Kaur-16-en-7beta-ol-19-oic acid => 2 H2O + NADP + Gibberellin A12 aldehyde (rxn04169, EC 1.14.13.79)
- NADPH + O2 + H+ + (-)-Kaur-16-en-7beta-ol-19-oic acid => H2O + NADP + 6beta,7beta-Dihydroxykaurenoic acid (rxn04170, EC 1.14.13.79)
- NADPH + O2 + (-)-Kaur-16-en-7beta-ol-19-oic acid <=> NADP + Gibberellin A12 aldehyde (rxn30999)
- O2 + (-)-Kaur-16-en-7beta-ol-19-oic acid + Reduced flavin <=> 2 H2O + H+ + Gibberellin A12 aldehyde + Flavin (rxn46597)
- O2 + (-)-Kaur-16-en-7beta-ol-19-oic acid + reduced [NADPH--hemoprotein reductase] <=> 2 H2O + H+ + Gibberellin A12 aldehyde + oxidized [NADPH--hemoprotein reductase] (rxn49515)
- O2 + 2 H+ + (-)-Kaur-16-en-7beta-ol-19-oic acid + 2 reduced [2Fe-2S]-[ferredoxin] <=> 2 H2O + Gibberellin A12 aldehyde + 2 oxidized [2Fe-2S]-[ferredoxin] (rxn55078)